# SLC25A26
Organism: Homo sapiens
Identifier: Q70HW3
Protein name: Mitochondrial S-adenosylmethionine carrier protein

Regulation collected from pathway and interaction resources:
- AR (Androgen receptor) regulates transcription of SLC25A26 [HTRIdb; PMID 20610535]
- E2F4 (Transcription factor E2F4) regulates transcription of SLC25A26 [HTRIdb; PMID 17531812]
- FOXP3 (Forkhead box protein P3) regulates transcription of SLC25A26 [HTRIdb; PMID 20554955]

Intercellular roles and location: intracellular, receptor, transmembrane